Type: metabolite, approved drug

Targets:
Thyroid hormone receptor-α [THRA] (agonist, selective; human; PMID 2158622)
Thyroid hormone receptor-β [THRB] (agonist, selective; pKd 10.7; human; PMID 2158622)

Ligand: tiratricol